Reaction: adenosine 5'-phosphosulfate (MNXM1103086) + diphosphate (MNXM11) = H(+) (MNXM1) + ATP (MNXM3) + sulfate (MNXM58)
Mass and charge balanced.
Compounds:
- adenosine 5'-phosphosulfate (MNXM1103086; chebi:58243), C10H12N5O10PS, charge -2, SMILES NC1=NC=NC2=C1N=CN2[C@@H]1O[C@H](COP(=O)([O-])OS(=O)(=O)[O-])[C@@H](O)[C@H]1O
- diphosphate (MNXM11; chebi:33019), HO7P2, charge -3, SMILES [H]OP(=O)([O-])OP(=O)([O-])[O-]
- H(+) (MNXM1; mnx:PROTON), H, charge 1, SMILES [H+]
- ATP (MNXM3; chebi:30616), C10H12N5O13P3, charge -4, SMILES NC1=NC=NC2=C1N=CN2[C@@H]1O[C@H](COP(=O)([O-])OP(=O)([O-])OP(=O)([O-])[O-])[C@@H](O)[C@H]1O
- sulfate (MNXM58; chebi:16189), O4S, charge -2, SMILES O=S(=O)([O-])[O-]

The same reaction in each source database:
- BiGG: Adenosine 5'-phosphosulfate + Diphosphate = ATP C10H12N5O13P3 + H+ + Sulfate
- BiGG: Diphosphate + Adenosine 5'-phosphosulfate = ATP C10H12N5O13P3 + H+ + Sulfate
- KEGG: ATP + Sulfate <=> Diphosphate + Adenylyl sulfate
- MetaCyc: H+ + sulfate + ATP <=> adenosine 5'-phosphosulfate + diphosphate
- Rhea: sulfate + ATP + H(+) = adenosine 5'-phosphosulfate + diphosphate
- SABIO-RK: ATP + Sulfate = Diphosphate + Adenylylsulfate
- ModelSEED: ATP + Sulfate = PPi + APS
- VMH: h + ATP + sulfate => Diphosphate + 5-adenylyl sulfate(2-)

Names: Sulfate adenylyltransferase; Sulfate adenylyltransferase, nuclear; ATP:Sulfate adenylyltransferase, chloroplast; ATP:sulfate adenylyltransferase; ATP sulfurylase; ATP-sulfurylase; R00529; adenosine-5'-triphosphate sulfurylase; adenosinetriphosphate sulfurylase; adenylylsulfate pyrophosphorylase; sulfate adenylyltransferase; sulfurylase; SULFATE-ADENYLYLTRANS-RXN.d; rxn1554_m
EC numbers: 2.7.7.4 (sulfate adenylyltransferase)
Source identifiers: BiGG SADT, BiGG SADTn, BiGG SUAT_h, KEGG R00529, MetaCyc SULFATE-ADENYLYLTRANS-RXN, Rhea 18133, SABIO-RK 947, ModelSEED rxn00379, ModelSEED rxn27259, ModelSEED rxn33490, VMH SADT
MetaNetX MNXR188820
